Curated chemical-gene interactions, Comparative Toxicogenomics Database
Organism: Homo sapiens

The compound results in decreased expression of mRNA:
- ACE, BAX, CAV1, CCL2, CFLAR, EDN1, F2R, FLT1, ITGAV, KIT, PTGS2, SELE, TNFSF10 (PMID 31655124)
- CYP2C9 (PMID 28887089)

The compound results in increased expression of mRNA:
- AGTR1, ALOX5, CALCA, EDNRA, FASLG, FGF1, MMP9, PF4 (PMID 31655124)
- CYP1A1, CYP1A2, CYP1B1, CYP3A4 (PMID 28887089)

The compound results in increased expression of protein:
- CYP1A2, CYP3A4 (PMID 28887089)

Interactions in context:
- the compound binds to and results in decreased activity of CYP3A4 protein (PMID 28887089)

Effects on cell and tissue processes:
- the compound results in increased cellular senescence, in Human Umbilical Vein Endothelial Cells (PMID 31655124)

Compound: stevioside (MeSH C012043)
